MNXR155840: D lysine transport via ABC system periplasm

Reaction: D-Lysine [side 1] + H(+) [side 1] + ADP [side 1] + phosphate [side 1] = D-Lysine [side 2] + ATP [side 1] + H2O [side 1]
Mass and charge balanced. Transport between compartments.

The same reaction in each source database:
- BiGG DLYSabcpp (D lysine transport via ABC system periplasm): ADP C10H12N5O10P2 [cytosol] + H+ [cytosol] + Phosphate [cytosol] + D-Lysine [cytosol] = ATP C10H12N5O13P3 [cytosol] + H2O H2O [cytosol] + D-Lysine [periplasm]
